hypothetical protein (PA1110)

Organism: Pseudomonas aeruginosa PAO1
Location: Cytoplasmic
General function: pseudouridine synthesis, RNA modification
Specific function: RNA binding, pseudouridine synthase activity